Protein: ATXN7 (ataxin 7)
Species: Homo sapiens
Database: PhosphoSitePlus regulatory sites
Protein type: Nucleolus; Transcription regulation
UniProt: O15265

Modified sites with a known effect (2):
- K257 acetylation: RIMTPSVkVEKIHPK | function: protein stabilization; molecular association, regulation; intracellular localization | note: regulates stability (accumulation) of ataxin-7 N-terminal cleavage fragment, colocalizes with LAMP2 a lysosomal marker, which is important in autophagy | PMID 19955365
- K257 sumoylation: RIMTPSVkVEKIHPK | process: apoptosis, inhibited | PMID 19843541
